MNXR193782: reaction in the MetaNetX namespace

Reaction: P. gingivalis Kdo2-lipid A (penta-acylated, 1-dephosphorylated) (MNXM1132827) + H2O (WATER) = P. gingivalis Kdo2-lipid A (penta-acylated, non-phosphorylated) (MNXM1132831) + phosphate (MNXM9)
Mass and charge balanced.
Compounds:
- P. gingivalis Kdo2-lipid A (penta-acylated, 1-dephosphorylated) (MNXM1132827; metacycM:CPD-24256), C109H197N2O35P, charge -4, SMILES CCCCCCCCCCCCCCCC(=O)O[C@H](CCCCCCCCCCCC(C)C)CC(=O)N[C@H]1[C@H](OC[C@H]2O[C@H](O)[C@H](NC(=O)C[C@H](O)CCCCCCCCCCCC(C)C)[C@@H](OC(=O)C[C@H](O)CCCCCCCCCCCCC)[C@@H]2O)O[C@H](CO[C@]2(C(=O)[O-])C[C@@H](O[C@]3(C(=O)[O-])C[C@@H](O)[C@@H](O)[C@@H]([C@H](O)CO)O3)[C@@H](O)[C@@H]([C@H](O)CO)O2)[C@@H](OP(=O)([O-])[O-])[C@@H]1OC(=O)C[C@H](O)CCCCCCCCCC(C)C
- H2O (WATER; mnx:WATER), H2O, charge 0, SMILES [H]O[H]
- P. gingivalis Kdo2-lipid A (penta-acylated, non-phosphorylated) (MNXM1132831; metacycM:CPD-24269), C109H198N2O32, charge -2, SMILES CCCCCCCCCCCCCCCC(=O)O[C@H](CCCCCCCCCCCC(C)C)CC(=O)N[C@H]1[C@H](OC[C@H]2O[C@H](O)[C@H](NC(=O)C[C@H](O)CCCCCCCCCCCC(C)C)[C@@H](OC(=O)C[C@H](O)CCCCCCCCCCCCC)[C@@H]2O)O[C@H](CO[C@]2(C(=O)[O-])C[C@@H](O[C@]3(C(=O)[O-])C[C@@H](O)[C@@H](O)[C@@H]([C@H](O)CO)O3)[C@@H](O)[C@@H]([C@H](O)CO)O2)[C@@H](O)[C@@H]1OC(=O)C[C@H](O)CCCCCCCCCC(C)C
- phosphate (MNXM9; chebi:43474), HO4P, charge -2, SMILES [H]OP(=O)([O-])[O-]
EC numbers: 3.1.3.M11

The same reaction in each source database:
- MetaCyc RXN-22272: P. gingivalis Kdo2-lipid A (penta-acylated, 1-dephosphorylated) + H2O => P. gingivalis Kdo2-lipid A (penta-acylated, non-phosphorylated) + phosphate
